ror2 (ZFIN:ZDB-GENE-060427-5)
GO-CAM causal activity model. Organism: Danio rerio.

Annotated activities:
- ror2 acts causally upstream of or within convergent extension involved in gastrulation [genetic interaction: PMID 25183869]
- ror2 has protein heterodimerization activity; input wnt11f2 [physical interaction: PMID 24928507]